Regulon: NtrC regulon
Species: Nitrobacter winogradskyi Nb-255
Database: RegPrecise 3
Biological process: Nitrogen assimilation
Effector: Phosphorylated NtrB, signal histidine kinase
Regulator family: Fis
Regulator locus tag: Nwi_1445
Regulog: NtrC - Rhizobiales
Regulator type: Transcription factor
Regulation mode: activator (repressor)
Size: 5 genes in 2 operons
Method: comparative genomics reconstruction; positions are relative to the first gene's start codon

Regulated operons:
- glnB-glnA. Site: CGCACAAAAATTGAACA at -298 (score 4.5). Genes: glnB (Nwi_1903): Nitrogen regulatory protein P-II; glnA (Nwi_1904): Glutamine synthetase type I (EC 6.3.1.2).
- nifR3-ntrB-ntrC. Site: TGCCTAATAAATAAGCT at -47 (score 4.7). Genes: nifR3 (Nwi_1443): Predicted oxidoreductase, FAD binding; ntrB (Nwi_1444): Nitrogen regulation protein NR(II) (EC 2.7.3.-); ntrC (Nwi_1445): Nitrogen regulation protein NR(I), Fis family.
